Subunit: REL
Organism: Homo sapiens

Complexes listed under this subunit:
NF-kappaB DNA-binding transcription factor complex, c-Rel/c-Rel: REL x2 [ComplexPortal; PMID 14755292, 30205516, 17072323]
NF-kappaB DNA-binding transcription factor complex, p52/c-Rel: NFKB2, REL [ComplexPortal, hu.MAP2; PMID 14755292, 30205516, 17072323]